Organism: Mus musculus
Source: MouseCyc (gene list; steps from MetaCyc)

Reaction steps:
1. 3-phospho-D-glycerate + NAD+ <=> H+ + 3-phosphooxypyruvate + NADH (EC 1.1.1.95)
2. L-glutamate + 3-phosphooxypyruvate <=> O-phospho-L-serine + 2-oxoglutarate (EC 2.6.1.52)
3. O-phospho-L-serine + H2O => L-serine + phosphate (EC 3.1.3.3; location: periplasm (sensu Gram-negative Bacteria), cytosol)
4. L-serine + a tetrahydrofolate <=> glycine + a 5,10-methylenetetrahydrofolate + H2O (EC 2.1.2.1)

Genes (6): Psph, Vps29, Phgdh, Psat1, Shmt1, Shmt2

Pathway name: superpathway of serine and glycine biosynthesis I

Identifier: SER-GLYSYN-PWY
Pathway class: Amino Acid Biosynthesis
Sub-pathways: L-serine biosynthesis I; glycine biosynthesis I
Expected taxonomic range: Eukaryota; Bacteria; Archaea
